Pathway figure: Oncogenic signals act through multiple parallel pathways to activate HIF and its target genes
Paper: Hypoxia signaling pathways in cancer metabolism: the importance of co-selecting interconnected physiological pathways. Norma Masson, et al. Cancer Metab. 2014;2:3-3. PMC3938304, F2
Text mining of the figure suggests these Homo sapiens genes: EPAS1, ARNT, ARNT2, HIF1A, HIF3A, EGLN2

Caption: Oncogenic signals act through multiple parallel pathways to activate HIF and its target genes. In addition to regulation by hypoxia, hydroxylation of hypoxia inducible factor (HIF)-α may be influenced by metabolic and redox signals. In cancer, all of these micro-environmental stresses can inhibit hydroxylation leading to accumulation of HIF. Oncogenic signals also impinge on the HIF pathway at many other points, including transcription, translation, post-translational modification and pVHL-mediated degradation of HIF-α polypeptides. In addition, oncogenic signals activate many HIF target genes directly.
